MNXR206953: reaction in the MetaNetX namespace

Reaction: keto-D-tagatose (MNXM1364100) [side 1] + H(+) (MNXM1) [side 1] + ADP (MNXM40333) [side 1] + phosphate (MNXM9) [side 1] = keto-D-tagatose (MNXM1364100) [side 2] + ATP (MNXM3) [side 1] + H2O (WATER) [side 1]
Mass and charge balanced. Transport between compartments.

The same reaction in each source database:
- VMH TAGATabc: Water [cytosol] + ATP [cytosol] + D-tagatose [extracellular] => h [cytosol] + ADP [cytosol] + hydrogenphosphate [cytosol] + D-tagatose [cytosol]
- VMH TAGATabcpp: Water [cytosol] + ATP [cytosol] + D-tagatose [periplasm] => h [cytosol] + ADP [cytosol] + hydrogenphosphate [cytosol] + D-tagatose [cytosol]
